Organism: Nostoc punctiforme (strain ATCC 29133 / PCC 73102)

Sub-pathway: pyridoxal 5'-phosphate from pyridoxamine 5'-phosphate
Step 1 of 1: Pyridoxine/pyridoxamine 5'-phosphate oxidase, gene pdxH (Npun_F6283), UniProt B2IX27, EC 1.4.3.5
  pyridoxamine 5'-phosphate + O2 + H2O = pyridoxal 5'-phosphate + H2O2 + NH4(+) [RHEA:15817]
  pyridoxine 5'-phosphate + O2 = pyridoxal 5'-phosphate + H2O2 [RHEA:15149]
  Cofactors: FMN
  Function: Catalyzes the oxidation of either pyridoxine 5'-phosphate (PNP) or pyridoxamine 5'-phosphate (PMP) into pyridoxal 5'-phosphate (PLP).
  Evidence for the pathway: by sequence model

Sub-pathway: pyridoxal 5'-phosphate from pyridoxine 5'-phosphate
Step 1 of 1: Pyridoxine/pyridoxamine 5'-phosphate oxidase, gene pdxH (Npun_F6283), UniProt B2IX27, EC 1.4.3.5
  pyridoxamine 5'-phosphate + O2 + H2O = pyridoxal 5'-phosphate + H2O2 + NH4(+) [RHEA:15817]
  pyridoxine 5'-phosphate + O2 = pyridoxal 5'-phosphate + H2O2 [RHEA:15149]
  Cofactors: FMN
  Function: Catalyzes the oxidation of either pyridoxine 5'-phosphate (PNP) or pyridoxamine 5'-phosphate (PMP) into pyridoxal 5'-phosphate (PLP).
  Evidence for the pathway: by sequence model

Pathway: pyridoxal 5'-phosphate salvage (cofactor metabolism) in Nostoc punctiforme (strain ATCC 29133 / PCC 73102).
